6-phosphogluconic acid
Mus musculus, Comparative Toxicogenomics Database, MeSH C008884

Interactions in context:
- IDH2 protein mutant form results in increased abundance of 6-phosphogluconic acid (PMID 27469509)
- Triazines inhibits the reaction [IDH2 protein mutant form results in increased abundance of 6-phosphogluconic acid] (PMID 27469509)

Effects on cell and tissue processes:
- [Doxorubicin affects carbohydrate metabolic process] which results in increased abundance of 6-phosphogluconic acid, in Heart (PMID 36100043)
